MNXR172046: leucyl aminopeptidase

Reaction: L-leucine + NH4(+) = H(+) + L-leucinamide + H2O
Mass and charge balanced.
EC numbers: 3.4.11.1 (leucyl aminopeptidase); 3.4.11.2 (membrane alanyl aminopeptidase)

The same reaction in each source database:
- SABIO-RK 14141: H2O + L-Leucinamide = L-Leucine + NH3
